MNXR174461: Escherichia coli leader peptidase

Reaction: a leader sequence (MNXM12094) + Peptides (MNXM588971) = a peptide with a leader sequence (MNXM20364) + H2O (WATER)
Not balanced or not checked.
EC numbers: 3.4.21.89 (signal peptidase I)

The same reaction in each source database:
- ModelSEED rxn18115 (Escherichia coli leader peptidase; 3.4.21.89-RXN.c; HOSP; PuIO prepilin peptidase; SPC; bacterial leader peptidase 1; eukaryotic signal peptidase; eukaryotic signal proteinase; leader peptidase; leader peptidase I; leader peptide hydrolase; leader proteinase; pilin leader peptidase; prokaryotic leader peptidase; prokaryotic signal peptidase; prokaryotic signal proteinase; propeptidase; signal peptidase; signal peptidase I; signal peptide hydrolase; signal peptide peptidase; signal proteinase; signalase): H2O + Peptides-with-Leader-Sequence = Leader-Sequences + Peptides
- ModelSEED rxn18116 (Escherichia coli leader peptidase; 3.4.21.89-RXN.p; HOSP; PuIO prepilin peptidase; SPC; bacterial leader peptidase 1; eukaryotic signal peptidase; eukaryotic signal proteinase; leader peptidase; leader peptidase I; leader peptide hydrolase; leader proteinase; pilin leader peptidase; prokaryotic leader peptidase; prokaryotic signal peptidase; prokaryotic signal proteinase; propeptidase; signal peptidase; signal peptidase I; signal peptide hydrolase; signal peptide peptidase; signal proteinase; signalase): H2O + Peptides-with-Leader-Sequence = Leader-Sequences + Peptides
